The Encapsulin Protein Cage Charge Tunneling (EPCCT) Family (TC 2.B.126)
============================================================

Transporter Classification Database family. Class 2: Electrochemical Potential-driven Transporters; subclass 2.B: Nonribosomally synthesized porters.

The Encapsulin Protein Cage Charge Tunneling (EPCCT) Family Charge transport across proteins can be surprisingly efficient over long distances - so-called long-range tunneling, but it is unclear as to why and under which conditions (e.g., presence of co-factors, type of cargo) the long-range tunneling regime can be accessed. Zinelli et al. 2023 described molecular tunneling junctions based on an encapsulin (Enc), which is a large protein cage with a diameter of 24 nm that can be loaded with various types of small proteins, also referred to as "cargo". We demonstrate with dynamic light scattering, transmission electron microscopy, and atomic force microscopy that Enc, with and without cargo, can be made stable in solution and immobilized on metal electrodes without aggregation. The electronic properties of Enc in EGaIn-based tunnel junctions (EGaIn = eutectic alloy of Ga and In that is widely used to contact (bio)molecular monolayers) by measuring the current density for a large range of applied bias of ±2.5 V. The encapsulated cargo has an important effect on the electrical properties of the junctions. The measured current densities are higher for junctions with Enc loaded with redox-active cargo (ferritin-like protein) than those junctions without cargo or redox-inactive cargo (green fluorescent protein). These findings open the door to charge transport studies across complex biomolecular hierarchical structures.